MetaCyc pathway: D-myo-inositol (1,4,5)-trisphosphate biosynthesis

6 reactions in ModelSEED biochemistry, ordered through shared intermediates.

1. rxn17666 | ATP:1-phosphatidyl-1D-myo-inositol-5-phosphate 4-phosphotransferase | ATP + 1-PHOSPHATIDYL-1D-MYO-INOSITOL-5-PHOSPHA <=> ADP + H+ + PHOSPHATIDYL-MYO-INOSITOL-45-BISPHOSPHA | EC 2.7.1.149
2. rxn17860 | RXN-13333.c | H2O + PHOSPHATIDYL-MYO-INOSITOL-45-BISPHOSPHA <=> H+ + Ins(1,4,5)P3 + 1,2-Diacyl-sn-glycerol | EC 3.1.4.11
3. rxn17715 | cytidine diphosphoglyceride-inositol phosphatidyltransferase | L-Inositol + CDPDIACYLGLYCEROL <=> CMP + H+ + L-1-phosphatidyl-inositols | EC 2.7.8.11
4. rxn16850 | type II phosphatidylinositol kinase | ATP + L-1-phosphatidyl-inositols <=> ADP + H+ + CPD-1108 | EC 2.7.1.67
5. rxn17676 | 1-phosphatidylinositol-4-phosphate 5-kinase | ATP + CPD-1108 <=> ADP + H+ + PHOSPHATIDYL-MYO-INOSITOL-45-BISPHOSPHA | EC 2.7.1.68
6. rxn35671 | cytidine diphosphoglyceride-inositol phosphatidyltransferase | L-Inositol + CDP-1,2-dipalmitoylglycerol <=> CMP + H+ + dipalmitoyl-L-1-phosphatidyl-inositol | EC 2.7.8.11

Classes: Cyclitol Biosynthesis; Sugar Alcohol Biosynthesis; Sugar Derivative Biosynthesis; Phospholipid Biosynthesis; Fatty Acid and Lipid Biosynthesis; Secondary Metabolite Biosynthesis

Contained in: superpathway of inositol phosphate compounds

Contains: phosphatidylinositol biosynthesis II (eukaryotes)